Mitotic Metaphase and Anaphase

Organism: Homo sapiens
Source: Reactome R-HSA-2555396

Metaphase is marked by the formation of the metaphase plate. The metaphase plate is formed when the spindle fibers align the chromosomes along the middle of the cell. Such an organization helps to ensure that later, when the chromosomes are separated, each new nucleus that is formed receives one copy of each chromosome. This pathway has not yet been annotated in Reactome.
The metaphase to anaphase transition during mitosis is triggered by the destruction of mitotic cyclins.
In anaphase, the paired chromosomes separate at the centromeres, and move to the opposite sides of the cell. The movement of the chromosomes is facilitated by a combination of kinetochore movement along the spindle microtubules and through the physical interaction of polar microtubules.

Parent pathway: M Phase
Child pathways:
- Mitotic Metaphase/Anaphase Transition (followed by: Mitotic Anaphase)
- Mitotic Anaphase

Genes (sub-pathways included) (223): ADRM1, AHCTF1, ANAPC1, ANAPC10, ANAPC11, ANAPC15, ANAPC16, ANAPC2, ANAPC4, ANAPC5, ANAPC7, ANKLE2, AURKB, B9D2, BANF1, BIRC5, BUB1, BUB1B, BUB3, CC2D1B, CCNB1, CCNB2, CDC16, CDC20, CDC23, CDC26, CDC27, CDCA5, CDCA8, CDK1, CENPA, CENPC, CENPE, CENPF, CENPH, CENPI, CENPK, CENPL, CENPM, CENPN, CENPO, CENPP, CENPQ, CENPS, CENPT, CENPU, CHMP2A, CHMP2B, CHMP3, CHMP4A, CHMP4B, CHMP4C, CHMP6, CHMP7, CKAP5, CLASP1, CLASP2, CLIP1, DSN1, DYNC1H1, DYNC1I1, DYNC1I2, DYNC1LI1, DYNC1LI2, DYNLL1, DYNLL2, EMD, ERCC6L, ESPL1, FBXO5, HDAC8, INCENP, IST1, ITGB3BP, KIF18A, KIF2A, KIF2B, KIF2C, KNL1, KNTC1, KPNB1, LBR, LEMD2, LEMD3, LMNA, LMNB1, MAD1L1, MAD2L1, MAPRE1, MIS12, NDC1, NDC80, NDE1, NDEL1, NSL1, NUDC, NUF2, NUP107, NUP133, NUP155, NUP160, NUP188, NUP205, NUP35, NUP37, NUP43, NUP54, NUP58, NUP62, NUP85, NUP93, NUP98, PAFAH1B1, PDS5A, PDS5B, PLK1, PMF1, POM121, PPP1CC, PPP2CA, PPP2CB, PPP2R1A, PPP2R1B, PPP2R2A, PPP2R5A, PPP2R5B, PPP2R5C, PPP2R5D, PPP2R5E, PSMA1, PSMA2, PSMA3, PSMA4, PSMA5, PSMA6, PSMA7, PSMB1, PSMB2, PSMB3, PSMB4, PSMB5, PSMB6, PSMB7, PSMC1, PSMC2, PSMC3, PSMC4, PSMC5, PSMC6, PSMD1, PSMD11, PSMD12, PSMD13, PSMD14, PSMD2, PSMD3, PSMD6, PSMD7, PSMD8, PTTG1, RAD21, RAN, RANBP2, RANGAP1, RCC1, RCC2, RPS27, RPS27A, SEC13, SEH1L, SEM1, SGO1, SGO2, SIRT2, SKA1, SKA2, SMC1A, SMC3, SPAST, SPC24, SPC25, SPDL1, STAG1, STAG2, SUMO1, TAOK1, TMPO, TNPO1, TUBA1A, TUBA1B, TUBA1C, TUBA3C, TUBA3D, TUBA3E, TUBA4A, TUBA4B, TUBA8, TUBAL3, TUBB1, TUBB2A, TUBB2B, TUBB3, TUBB4A, TUBB4B, TUBB6, TUBB8, TUBB8B, UBA52, UBB, UBC, UBE2C, UBE2D1, UBE2E1, UBE2I, UBE2S, VPS4A, VRK1, VRK2, WAPL, XPO1, ZW10, ZWILCH, ZWINT